SBML model, repository matthiaskoenig/sbmlutils: tenStim1electr.ode

XPP model
This model was converted from XPP ode format to SBML using sbmlutils-0.1.5a6.
#this is the stimulation protocol with one electrode placed near the 5th STN neuron in the array #with a local (w1=0.3,w2=0) or non-local (w1=0.3,w2=0.1) spread of stimulation signal. #Used to generate Figures 6 and 8 in PLos One paper.
#stimulation parameters par fr=0.01,Kn=2, t0=500,w1=0.3, Cn=0.04,C1=1
# stn parameters par vl=-60,vna=55,vk=-80,thetam=30,sm=15 par gl=2.25,gna=50,gk=40,tn=1,th=0.05 par gahp=9,gca=0.5,vca=140,k1=15,eps=5e-005 par kca=22.5,thetas=39,ss=2,xp=1,i=0,ssca=8 par thetah=-39,sh=3.1,thetan=-32,sn=-8 par taun0=1,taun1=100,thn=80,sigman=26 par tauh0=1,tauh1=500,thh=57,sigmah=3,phi=5 par thetat=-63,kt=-7.8,gt=0.5,phir=2 par thetar=-67,kr=2,taur0=7.1,taur1=17.5,thr=-68,sigmar=2.2 par alpha=5,beta=1,ab=-30,gsyn=0.8, vsyn=-100 par rth=0.25,rsig=-0.07,i1=0,rho1=0.5,a1=0.9
# gp parameters par gnag=120,gkg=30,gahpg=30,gtg=0.5,gcag=0.1,glg=0.1 par vnag=55,vkg=-80,vcag=120,vlg=-55 par thetasg=-57,ksg=2,thetas1g=-35,ks1g=2 par thetarg=-70,krg=-2,taurg=30 par thetamg=-37,sigmamg=10 par thetang=-50,sigmang=14 par taun0g=0.05,taun1g=0.27,thng=-40,sng=-12 par thetahg=-58,sigmahg=-12 par tauh0g=0.05,tauh1g=0.27,thhg=-40,shg=-12 par k1g=30,kcag=3,epsg=0.0055 par phig=1,deltang=0.3,deltahg=0.1 par iapp=6, gsyngg=0,vsyngg=-80 p gsyng=0.4,vsyng=0,alphag=2.,betag=.14,abg=-20 p ka=.33
# stn functions sinf(v)=1./(1.+exp(-(v+thetas)/ss)) sinfca(v)=1./(1.+exp(-(v+thetas)/ssca)) minf(v)=1./(1.+exp(-(v+thetam)/sm)) hinf(v)=1./(1.+exp((v-thetah)/sh)) ninf(v)=1./(1.+exp((v-thetan)/sn)) taun(v)=taun0+taun1/(1+exp((v+thn)/sigman)) tauh(v)=tauh0+tauh1/(1+exp((v+thh)/sigmah)) rinf(v)=1/(1+exp((v-thetar)/kr)) taur(v)=taur0+taur1/(1+exp((v+thr)/sigmar)) tinf(v)=1/(1+exp((v-thetat)/kt)) rnew(r)=1/(1+exp((r-rth)/rsig))-1/(1+exp(-rth/rsig))
# gp functions sinfg(vg)=1/(1+exp(-(vg-thetasg)/ksg)) sinf1g(vg)=1/(1+exp(-(vg-thetas1g)/ks1g)) rinfg(vg)=1/(1+exp(-(vg-thetarg)/krg)) minfg(vg)=1./(1.+exp(-(vg-thetamg)/sigmamg)) ninfg(vg)=1./(1.+exp(-(vg-thetang)/sigmang)) taung(vg)=taun0g+taun1g/(1+exp(-(vg-thng)/sng)) hinfg(vg)=1./(1.+exp(-(vg-thetahg)/sigmahg)) tauhg(vg)=tauh0g+tauh1g/(1+exp(-(vg-thhg)/shg)) hv(v)=1./(1.+exp(-v/.001))
# stn currents il(v)=gl*(v-vl) ina(v,h)=gna*(minf(v))^3*h*(v-vna) ik(v,n)=gk*n^4*(v-vk) iahp(v,ca)=gahp*(v-vk)*ca/(ca+k1) ica(v)=gca*((sinfca(v))^2)*(v-vca) it(v,r)=gt*(tinf(v)**3)*(rnew(r)^2)*(v-vca)
################################################################### circular structure ###################################################################
isyn1=gsyn*(sg10+sg1+sg2)*(v1-vsyn) isyn[2..9]=gsyn*(sg[j-1]+sg[j]+sg[j+1])*(v[j]-vsyn) isyn10=gsyn*(sg9+sg10+sg1)*(v10-vsyn)
###################################################################
# gp currents itg(vg,rg)=gtg*(sinfg(vg)^3)*rg*(vg-vcag) inag(vg,hg)=gnag*(minfg(vg)^3)*hg*(vg-vnag) ikg(vg,ng)=gkg*(ng^4)*(vg-vkg) iahpg(vg,cag)=gahpg*(vg-vkg)*cag/(cag+k1g) icag(vg)=gcag*((sinf1g(vg))^2)*(vg-vcag) ilg(vg)=glg*(vg-vlg)
########################################### isyng[1..10]=gsyng*s[j]*(vg[j]-vsyng)
###########################################
#stimulation current
K=Cn*Heav(t-t0) tau=0.5/fr tau0=0.5/fr
Istim[1..3]=0. Istim4=w1*Istim5 Istim5=2.*Kn*(1./(1.+exp(-(K*(delay(x1,tau0+tau)-delay(x1,tau0)))/13.))-0.5) Istim6=w1*Istim5 Istim[7..10]=0.
aux Stim=Istim5
# LFP of the neuronal population,assumes recording with electrode at 5th STN neuron Lfp=0.1*(-isyn5+C1*Istim5-w1*(isyn6+isyn4))
aux Muf=Lfp
# stn initial conditions i V1=-71.2,V2=-66.2,V3=-55.8,V4=-64.6,V5=-61.2,V6=-69.0,V7=-71.4,V8=-69.3,V9=-68.6,V10=-72.0 i H1=0.18,H2=0.35,H3=0.26,H4=0.28,H5=0.19,H6=0.31,H7=0.15,H8=0.23,H9=0.22,H10=0.34 i N1=0.33,N2=0.02,N3=0.1,N4=0.05,N5=0.26,N6=0.05,N7=0.44,N8=0.11,N9=0.11,N10=0.03 i R1=0.51,R2=0.57,R3=0.3,R4=0.63,R5=0.48,R6=0.54,R7=0.42,R8=0.62,R9=0.5,R10=0.61 i CA1=0.53,CA2=0.52,CA3=0.51,CA4=0.51,CA5=0.51,CA6=0.51,CA7=0.5,CA8=0.50,CA9=0.45,CA10=0.45 i S1=0.015,S2=0.,S3=0.,S4=0.,S5=0.003,S6=0.,S7=0.22,S8=0.,S9=0.,S10=0.
# gp initial conditions i VG1=-66.42,VG2=-59.05,VG3=32.92,VG4=-59.91,VG5=-62.2,VG6=-59.7,VG7=-77.47,VG8=-61.83,VG9=-42.9,VG10=-74.73 i NG1=0.24,NG2=0.34,NG3=0.46,NG4=0.33,NG5=0.28,NG6=0.33,NG7=0.62,NG8=0.29,NG9=0.38,NG10=0.34 i HG1=0.55,HG2=0.52,HG3=0.51,HG4=0.55,HG5=0.58,HG6=0.52,HG7=0.29,HG8=0.59,HG9=0.54,HG10=0.42 i RG1=0.22,RG2=0.1,RG3=0.16,RG4=0.12,RG5=0.19,RG6=0.12,RG7=0.15,RG8=0.18,RG9=0.16,RG10=0.13 i CAG1=0.43,CAG2=0.28,CAG3=0.35,CAG4=0.31,CAG5=0.39,CAG6=0.31,CAG7=0.40,CAG8=0.39,CAG9=0.34,CAG10=0.33 i SG1=0.48,SG2=0.02,SG3=0.33,SG4=0.04,SG5=0.37,SG6=0.04,SG7=0.67,SG8=0.13,SG9=0.29,SG10=0.54
#delay initial conditions i x1=0.
p Istn=10.,Igpe=0.
aux Mf=0.001*delay(x1,tau0)
om=2.*pi*fr
# harmonic oscillators' equations x1'=y1 y1'=-1.*om*y1-(om^2)*x1+Lfp
# stn equations v[1..10]'=-(il(v[j])+ina(v[j],h[j])+ik(v[j],n[j])+iahp(v[j],ca[j])+ica(v[j])+it(v[j],r[j]))-isyn[j]+Istn+C1*Istim[j] h[1..10]'=phi*( hinf(v[j])-h[j] )/tauh(v[j]) n[1..10]'=phi*( ninf(v[j])-n[j] )/taun(v[j]) r[1..10]'=phir*(rinf(v[j])-r[j])/taur(v[j]) ca[1..10]'=phi*eps*(-ica(v[j])-it(v[j],r[j]) - kca*ca[j]) s[1..10]'=alpha*(1-s[j])*sinf(v[j]+ab)-beta*s[j]
# gp equations vg[1..10]'= -(itg(vg[j],rg[j])+inag(vg[j],hg[j])+ikg(vg[j],ng[j])+iahpg(vg[j],cag[j])+icag(vg[j])+ilg(vg[j]))+iapp-isyng[j]+Igpe ng[1..10]'= deltang*(ninfg(vg[j])-ng[j])/taung(vg[j]) hg[1..10]'= deltahg*(hinfg(vg[j])-hg[j])/tauhg(vg[j]) rg[1..10]'= phig*(rinfg(vg[j])-rg[j])/taurg cag[1..10]'=epsg*(-icag(vg[j])-itg(vg[j],rg[j]) - kcag*cag[j]) sg[1..10]'=alphag*(1-sg[j])*sinfg(vg[j]+abg)-betag*sg[j]
@ dt=.05,total=9999,meth=qualrk,xp=t,yp=v1,xlo=0,xhi=10000,ylo=-80,yhi=20.,bound=500001,maxstor=500001,delay=100.
done
This file has been produced by sbmlutils.
Copyright © 2017 Matthias Koenig
Redistribution and use of any part of this model, with or without modification, are permitted provided that the following conditions are met:
Redistributions of this SBML file must retain the above copyright notice, this list of conditions and the following disclaimer.
Redistributions in a different form must reproduce the above copyright notice, this list of conditions and the following disclaimer in the documentation and/or other materials provided with the distribution.


Rules and equations
- d(x1)/dt = y1
- d(y1)/dt = (-1) * om * y1 - om^2 * x1 + lfp
- isyn1 = gsyn * (sg10 + sg1 + sg2) * (v1 - vsyn)
- isyn10 = gsyn * (sg9 + sg10 + sg1) * (v10 - vsyn)
- k = cn * heav(t - t0)
- tau = 0.5 / fr
- tau0 = 0.5 / fr
- (variable not named in the file) = 0
- istim4 = w1 * istim5
- istim5 = 2 * kn * (1 / (1 + exp((-k * (delay(x1, tau0 + tau) - delay(x1, tau0))) / 13)) - 0.5)
- istim6 = w1 * istim5
- (variable not named in the file) = 0
- stim = istim5
- lfp = 0.1 * (-isyn5 + c1 * istim5 - w1 * (isyn6 + isyn4))
- muf = lfp
- mf = 0.001 * delay(x1, tau0)
- om = 2 * pi * fr
- t = time

Functions
- max(x, y) = {x if x > y; otherwise y}
- min(x, y) = {x if x < y; otherwise y}
- heav(x) = {0 if x < 0; 0.5 if x = 0; 1 if x > 0; otherwise 0}
- mod(x, y) = {x - y * ceiling(x / y) if x < 0 xor y < 0; otherwise x - y * floor(x / y)}
- sinf(v, ss, thetas) = 1 / (1 + exp((-(v + thetas)) / ss))
- sinfca(v, ssca, thetas) = 1 / (1 + exp((-(v + thetas)) / ssca))
- minf(v, sm, thetam) = 1 / (1 + exp((-(v + thetam)) / sm))
- hinf(v, sh, thetah) = 1 / (1 + exp((v - thetah) / sh))
- ninf(v, sn, thetan) = 1 / (1 + exp((v - thetan) / sn))
- taun(v, sigman, taun0, taun1, thn) = taun0 + taun1 / (1 + exp((v + thn) / sigman))
- tauh(v, sigmah, tauh0, tauh1, thh) = tauh0 + tauh1 / (1 + exp((v + thh) / sigmah))
- rinf(v, kr, thetar) = 1 / (1 + exp((v - thetar) / kr))
- taur(v, sigmar, taur0, taur1, thr) = taur0 + taur1 / (1 + exp((v + thr) / sigmar))
- tinf(v, kt, thetat) = 1 / (1 + exp((v - thetat) / kt))
- rnew(r, rsig, rth) = 1 / (1 + exp((r - rth) / rsig)) - 1 / (1 + exp((-rth) / rsig))
- sinfg(vg, ksg, thetasg) = 1 / (1 + exp((-(vg - thetasg)) / ksg))
- sinf1g(vg, ks1g, thetas1g) = 1 / (1 + exp((-(vg - thetas1g)) / ks1g))
- rinfg(vg, krg, thetarg) = 1 / (1 + exp((-(vg - thetarg)) / krg))
- minfg(vg, sigmamg, thetamg) = 1 / (1 + exp((-(vg - thetamg)) / sigmamg))
- ninfg(vg, sigmang, thetang) = 1 / (1 + exp((-(vg - thetang)) / sigmang))
- taung(vg, sng, taun0g, taun1g, thng) = taun0g + taun1g / (1 + exp((-(vg - thng)) / sng))
- hinfg(vg, sigmahg, thetahg) = 1 / (1 + exp((-(vg - thetahg)) / sigmahg))
- tauhg(vg, shg, tauh0g, tauh1g, thhg) = tauh0g + tauh1g / (1 + exp((-(vg - thhg)) / shg))
- hv(v) = 1 / (1 + exp((-v) / 0.001))
- il(v, gl, vl) = gl * (v - vl)
- ina(v, h, gna, sm, thetam, vna) = gna * minf(v, thetam, sm)^3 * h * (v - vna)
- ik(v, n, gk, vk) = gk * n^4 * (v - vk)
- iahp(v, ca, gahp, k1, vk) = gahp * (v - vk) * ca / (ca + k1)
- ica(v, gca, ssca, thetas, vca) = gca * sinfca(v, thetas, ssca)^2 * (v - vca)
- it(v, r, gt, kt, rsig, rth, thetat, vca) = gt * tinf(v, kt, thetat)^3 * rnew(r, rsig, rth)^2 * (v - vca)
- itg(vg, rg, gtg, ksg, thetasg, vcag) = gtg * sinfg(vg, ksg, thetasg)^3 * rg * (vg - vcag)
- inag(vg, hg, gnag, sigmamg, thetamg, vnag) = gnag * minfg(vg, sigmamg, thetamg)^3 * hg * (vg - vnag)
- ikg(vg, ng, gkg, vkg) = gkg * ng^4 * (vg - vkg)
- iahpg(vg, cag, gahpg, k1g, vkg) = gahpg * (vg - vkg) * cag / (cag + k1g)
- icag(vg, gcag, ks1g, thetas1g, vcag) = gcag * sinf1g(vg, thetas1g, ks1g)^2 * (vg - vcag)
- ilg(vg, glg, vlg) = glg * (vg - vlg)

Parameters
fr (fr = 0.01) = 0.01; kn (kn = 2) = 2; t0 (t0 = 500) = 500; w1 (w1 = 0.3) = 0.3; cn (cn = 0.04) = 0.04; c1 (c1 = 1) = 1; vl (vl = -60) = -60; vna (vna = 55) = 55; vk (vk = -80) = -80; thetam (thetam = 30) = 30; sm (sm = 15) = 15; gl (gl = 2.25) = 2.25
gna (gna = 50) = 50; gk (gk = 40) = 40; tn (tn = 1) = 1; th (th = 0.05) = 0.05; gahp (gahp = 9) = 9; gca (gca = 0.5) = 0.5; vca (vca = 140) = 140; k1 (k1 = 15) = 15; eps (eps = 5e-005) = 5e-05; kca (kca = 22.5) = 22.5; thetas (thetas = 39) = 39; ss (ss = 2) = 2
xp (xp = 1) = 1; i (i = 0) = 0; ssca (ssca = 8) = 8; thetah (thetah = -39) = -39; sh (sh = 3.1) = 3.1; thetan (thetan = -32) = -32; sn (sn = -8) = -8; taun0 (taun0 = 1) = 1; taun1 (taun1 = 100) = 100; thn (thn = 80) = 80; sigman (sigman = 26) = 26; tauh0 (tauh0 = 1) = 1
tauh1 (tauh1 = 500) = 500; thh (thh = 57) = 57; sigmah (sigmah = 3) = 3; phi (phi = 5) = 5; thetat (thetat = -63) = -63; kt (kt = -7.8) = -7.8; gt (gt = 0.5) = 0.5; phir (phir = 2) = 2; thetar (thetar = -67) = -67; kr (kr = 2) = 2; taur0 (taur0 = 7.1) = 7.1; taur1 (taur1 = 17.5) = 17.5
thr (thr = -68) = -68; sigmar (sigmar = 2.2) = 2.2; alpha (alpha = 5) = 5; beta (beta = 1) = 1; ab (ab = -30) = -30; gsyn (gsyn = 0.8) = 0.8; vsyn (vsyn = -100) = -100; rth (rth = 0.25) = 0.25; rsig (rsig = -0.07) = -0.07; i1 (i1 = 0) = 0; rho1 (rho1 = 0.5) = 0.5; a1 (a1 = 0.9) = 0.9
gnag (gnag = 120) = 120; gkg (gkg = 30) = 30; gahpg (gahpg = 30) = 30; gtg (gtg = 0.5) = 0.5; gcag (gcag = 0.1) = 0.1; glg (glg = 0.1) = 0.1; vnag (vnag = 55) = 55; vkg (vkg = -80) = -80; vcag (vcag = 120) = 120; vlg (vlg = -55) = -55; thetasg (thetasg = -57) = -57; ksg (ksg = 2) = 2
thetas1g (thetas1g = -35) = -35; ks1g (ks1g = 2) = 2; thetarg (thetarg = -70) = -70; krg (krg = -2) = -2; taurg (taurg = 30) = 30; thetamg (thetamg = -37) = -37; sigmamg (sigmamg = 10) = 10; thetang (thetang = -50) = -50; sigmang (sigmang = 14) = 14; taun0g (taun0g = 0.05) = 0.05; taun1g (taun1g = 0.27) = 0.27; thng (thng = -40) = -40
sng (sng = -12) = -12; thetahg (thetahg = -58) = -58; sigmahg (sigmahg = -12) = -12; tauh0g (tauh0g = 0.05) = 0.05; tauh1g (tauh1g = 0.27) = 0.27; thhg (thhg = -40) = -40; shg (shg = -12) = -12; k1g (k1g = 30) = 30; kcag (kcag = 3) = 3; epsg (epsg = 0.0055) = 0.0055; phig (phig = 1) = 1; deltang (deltang = 0.3) = 0.3
deltahg (deltahg = 0.1) = 0.1; iapp (iapp = 6) = 6; gsyngg (gsyngg = 0) = 0; vsyngg (vsyngg = -80) = -80; gsyng (gsyng = 0.4) = 0.4; vsyng (vsyng = 0) = 0; alphag (alphag = 2.) = 2; betag (betag = .14) = 0.14; abg (abg = -20) = -20; ka (ka = .33) = 0.33; v1 (v1 = -71.2) = -71.2; v2 (v2 = -66.2) = -66.2
v3 (v3 = -55.8) = -55.8; v4 (v4 = -64.6) = -64.6; v5 (v5 = -61.2) = -61.2; v6 (v6 = -69.0) = -69; v7 (v7 = -71.4) = -71.4; v8 (v8 = -69.3) = -69.3; v9 (v9 = -68.6) = -68.6; v10 (v10 = -72.0) = -72; h1 (h1 = 0.18) = 0.18; h2 (h2 = 0.35) = 0.35; h3 (h3 = 0.26) = 0.26; h4 (h4 = 0.28) = 0.28
h5 (h5 = 0.19) = 0.19; h6 (h6 = 0.31) = 0.31; h7 (h7 = 0.15) = 0.15; h8 (h8 = 0.23) = 0.23; h9 (h9 = 0.22) = 0.22; h10 (h10 = 0.34) = 0.34; n1 (n1 = 0.33) = 0.33; n2 (n2 = 0.02) = 0.02; n3 (n3 = 0.1) = 0.1; n4 (n4 = 0.05) = 0.05; n5 (n5 = 0.26) = 0.26; n6 (n6 = 0.05) = 0.05
n7 (n7 = 0.44) = 0.44; n8 (n8 = 0.11) = 0.11; n9 (n9 = 0.11) = 0.11; n10 (n10 = 0.03) = 0.03; r1 (r1 = 0.51) = 0.51; r2 (r2 = 0.57) = 0.57; r3 (r3 = 0.3) = 0.3; r4 (r4 = 0.63) = 0.63; r5 (r5 = 0.48) = 0.48; r6 (r6 = 0.54) = 0.54; r7 (r7 = 0.42) = 0.42; r8 (r8 = 0.62) = 0.62
r9 (r9 = 0.5) = 0.5; r10 (r10 = 0.61) = 0.61; ca1 (ca1 = 0.53) = 0.53; ca2 (ca2 = 0.52) = 0.52; ca3 (ca3 = 0.51) = 0.51; ca4 (ca4 = 0.51) = 0.51; ca5 (ca5 = 0.51) = 0.51; ca6 (ca6 = 0.51) = 0.51; ca7 (ca7 = 0.5) = 0.5; ca8 (ca8 = 0.50) = 0.5; ca9 (ca9 = 0.45) = 0.45; ca10 (ca10 = 0.45) = 0.45
s1 (s1 = 0.015) = 0.015; s2 (s2 = 0.) = 0; s3 (s3 = 0.) = 0; s4 (s4 = 0.) = 0; s5 (s5 = 0.003) = 0.003; s6 (s6 = 0.) = 0; s7 (s7 = 0.22) = 0.22; s8 (s8 = 0.) = 0; s9 (s9 = 0.) = 0; s10 (s10 = 0.) = 0; vg1 (vg1 = -66.42) = -66.42; vg2 (vg2 = -59.05) = -59.05
vg3 (vg3 = 32.92) = 32.92; vg4 (vg4 = -59.91) = -59.91; vg5 (vg5 = -62.2) = -62.2; vg6 (vg6 = -59.7) = -59.7; vg7 (vg7 = -77.47) = -77.47; vg8 (vg8 = -61.83) = -61.83; vg9 (vg9 = -42.9) = -42.9; vg10 (vg10 = -74.73) = -74.73; ng1 (ng1 = 0.24) = 0.24; ng2 (ng2 = 0.34) = 0.34; ng3 (ng3 = 0.46) = 0.46; ng4 (ng4 = 0.33) = 0.33
ng5 (ng5 = 0.28) = 0.28; ng6 (ng6 = 0.33) = 0.33; ng7 (ng7 = 0.62) = 0.62; ng8 (ng8 = 0.29) = 0.29; ng9 (ng9 = 0.38) = 0.38; ng10 (ng10 = 0.34) = 0.34; hg1 (hg1 = 0.55) = 0.55; hg2 (hg2 = 0.52) = 0.52; hg3 (hg3 = 0.51) = 0.51; hg4 (hg4 = 0.55) = 0.55; hg5 (hg5 = 0.58) = 0.58; hg6 (hg6 = 0.52) = 0.52
hg7 (hg7 = 0.29) = 0.29; hg8 (hg8 = 0.59) = 0.59; hg9 (hg9 = 0.54) = 0.54; hg10 (hg10 = 0.42) = 0.42; rg1 (rg1 = 0.22) = 0.22; rg2 (rg2 = 0.1) = 0.1; rg3 (rg3 = 0.16) = 0.16; rg4 (rg4 = 0.12) = 0.12; rg5 (rg5 = 0.19) = 0.19; rg6 (rg6 = 0.12) = 0.12; rg7 (rg7 = 0.15) = 0.15; rg8 (rg8 = 0.18) = 0.18
rg9 (rg9 = 0.16) = 0.16; rg10 (rg10 = 0.13) = 0.13; cag1 (cag1 = 0.43) = 0.43; cag2 (cag2 = 0.28) = 0.28; cag3 (cag3 = 0.35) = 0.35; cag4 (cag4 = 0.31) = 0.31; cag5 (cag5 = 0.39) = 0.39; cag6 (cag6 = 0.31) = 0.31; cag7 (cag7 = 0.40) = 0.4; cag8 (cag8 = 0.39) = 0.39; cag9 (cag9 = 0.34) = 0.34; cag10 (cag10 = 0.33) = 0.33
sg1 (sg1 = 0.48) = 0.48; sg2 (sg2 = 0.02) = 0.02; sg3 (sg3 = 0.33) = 0.33; sg4 (sg4 = 0.04) = 0.04; sg5 (sg5 = 0.37) = 0.37; sg6 (sg6 = 0.04) = 0.04; sg7 (sg7 = 0.67) = 0.67; sg8 (sg8 = 0.13) = 0.13; sg9 (sg9 = 0.29) = 0.29; sg10 (sg10 = 0.54) = 0.54; x1 (x1 = 0.) = 0; istn (istn = 10.) = 10
igpe (igpe = 0.) = 0; y1 = 0